Curated chemical-gene interactions, Comparative Toxicogenomics Database
Organism: Homo sapiens

Effects on cell and tissue processes:
- the compound inhibits the reaction [Lidocaine results in increased apoptotic process], in Gingiva, Fibroblasts, Cells, Cultured (PMID 21047305)

Compound: N-(2-guanidinoethyl)-5-isoquinolinesulfonamide (MeSH C043204)
